Reaction: glutarate (MNXM1021) + succinyl-CoA (MNXM1104774) = glutaryl-CoA (MNXM1104451) + succinate (MNXM25)
Mass and charge balanced.
Compounds:
- glutarate (MNXM1021; chebi:30921), C5H6O4, charge -2, SMILES O=C([O-])CCCC(=O)[O-]
- succinyl-CoA (MNXM1104774; chebi:57292), C25H35N7O19P3S, charge -5, SMILES CC(C)(COP(=O)([O-])OP(=O)([O-])OC[C@H]1O[C@@H](N2C=NC3=C2N=CN=C3N)[C@H](O)[C@@H]1OP(=O)([O-])[O-])[C@@H](O)C(=O)NCCC(=O)NCCSC(=O)CCC(=O)[O-]
- glutaryl-CoA (MNXM1104451; chebi:57378), C26H37N7O19P3S, charge -5, SMILES CC(C)(COP(=O)([O-])OP(=O)([O-])OC[C@H]1O[C@@H](N2C=NC3=C2N=CN=C3N)[C@H](O)[C@@H]1OP(=O)([O-])[O-])[C@@H](O)C(=O)NCCC(=O)NCCSC(=O)CCCC(=O)[O-]
- succinate (MNXM25; chebi:30031), C4H4O4, charge -2, SMILES O=C([O-])CCC(=O)[O-]

The same reaction in each source database:
- KEGG: Glutarate + Succinyl-CoA <=> Glutaryl-CoA + Succinate
- MetaCyc: succinyl-CoA + glutarate <=> succinate + glutaryl-CoA
- Rhea: succinyl-CoA + glutarate = glutaryl-CoA + succinate
- ModelSEED: Succinyl-CoA + Glutarate = Succinate + Glutaryl-CoA

Names: succinate--hydroxymethylglutarate CoA-transferase
EC numbers: 2.8.3.-; 2.8.3.13 (succinate--hydroxymethylglutarate CoA-transferase)
Source identifiers: KEGG R13035, MetaCyc RXN-14724, Rhea 67900, ModelSEED rxn43527
MetaNetX MNXR118875
